Pathway figure: Metabolic pathway for D-ribose biosynthesis from xylose and glucose (modified in a previous report [56])
Paper: Xylose Metabolism and Transport in Bacillus subtilis and Its Application to D-Ribose Production. Yong-Cheol Park, et al. J Microbiol Biotechnol. 2025;35(NA). PMC12034463, F4

Caption: Bold and underlined compounds showed cofactors produced or consumed in catabolic steps. Bold and italic letters indicated enzymes involved in D-ribose biosynthesis, which abbreviated as follows: G6PDH, glucose-6-phosphate dehydrogenase; XPE, xylulose-5-phosphate epimerase; RPI, ribulose-5-phosphate isomerase; PTS, phosphoenolpyruvate sugar transferring system; TA, transaldolase; TK, transketolase; XI, xylose isomerase; XK, xylulokinase. And other metabolites abbreviated below: G6P, glucose-6-phosphate; F6P, fructose-6-phosphate; Gly3P, glyceraldehyde-3-phosphate; Pyr, pyruvate; AcetCoA, acetyl-CoA; AT, acetoin; 2,3-BD, 2,3-butanediol; Acet-P, acetyl phosphate; Acet, acetic acid; Ribu5P, ribulose-5-phosphate; X5P, xylulose-5- phosphate; R5P, ribose-5-phosphate, E4P, erythrose-4-phosphate. Crosses indicated the disruption of the transketolase gene, leading to blocking the non-oxidative PP pathway. Oval symbols indicated the sugar transport system
